Compound: 5,7-Dihydroxy-2-methyl-4H-chromen-4-one
KEGG compound C20462

Properties
  Formula: C10H8O4
  Exact mass: 192.0423
  Mol weight: 192.17

Reactions
  5 Malonyl-CoA <=> 5 CoA + 5,7-Dihydroxy-2-methyl-4H-chromen-4-one + 5 CO2 + H2O (R10238, EC 2.3.1.216)

Cross-references
  CAS: 1013-69-0
  PubChem: 163312199
